Streptozocin (part 17 of 25)
Rattus norvegicus, Comparative Toxicogenomics Database, MeSH D013311

- Streptozocin affects glutathione metabolic process, in Heart (PMID 21416479)
- Streptozocin affects glutathione metabolic process, in Kidney (PMID 21416479, 33639173, 34039237)
- Streptozocin affects glutathione metabolic process, in Pancreas (PMID 29233026, 32710900, 33724628)
- Streptozocin affects glutathione metabolic process, in Serum (PMID 33639173)
- Streptozocin affects glutathione metabolic process, in Hippocampus (PMID 34352274)
- Streptozocin affects glutathione metabolic process, in Skin (PMID 34414639)
- Streptozocin affects glutathione metabolic process, in Testis (PMID 35187753)
- Streptozocin affects glutathione metabolic process, in Brain (PMID 35414346, 37354076)
- Streptozocin affects glutathione metabolic process, in Cerebellum (PMID 37354076)
- [Streptozocin affects glutathione metabolic process] which results in decreased abundance of Glutathione, in Retina (PMID 25986969)
- [Streptozocin affects glutathione metabolic process] which results in decreased abundance of Glutathione, in Liver (PMID 12242689, 21416479, 26286521)
- [Streptozocin affects glutathione metabolic process] which results in decreased abundance of Glutathione, in Plasma (PMID 23716880, 26286522, 33724628)
- [Streptozocin affects glutathione metabolic process] which results in decreased abundance of Glutathione, in Erythrocytes (PMID 23716880)
- [Streptozocin affects glutathione metabolic process] which results in decreased abundance of Glutathione, in Heart (PMID 21416479)
- [Streptozocin affects glutathione metabolic process] which results in decreased abundance of Glutathione, in Kidney (PMID 21416479, 33639173, 34039237)
- [Streptozocin affects glutathione metabolic process] which results in decreased abundance of Glutathione, in Pancreas (PMID 29233026, 32710900, 33724628)
- [Streptozocin affects glutathione metabolic process] which results in decreased abundance of Glutathione, in Serum (PMID 33639173)
- [Streptozocin affects glutathione metabolic process] which results in decreased abundance of Glutathione, in Hippocampus (PMID 34352274)
- [Streptozocin affects glutathione metabolic process] which results in decreased abundance of Glutathione, in Skin (PMID 34414639)
- [Streptozocin affects glutathione metabolic process] which results in decreased abundance of Glutathione, in Testis (PMID 35187753)
- [Streptozocin affects glutathione metabolic process] which results in decreased abundance of Glutathione, in Brain (PMID 35414346, 37354076)
- [Streptozocin affects glutathione metabolic process] which results in decreased abundance of Glutathione, in Cerebellum (PMID 37354076)
- [Streptozocin affects glutathione metabolic process] which results in decreased abundance of Glutathione Disulfide, in Liver (PMID 12242689)
- [Streptozocin affects glutathione metabolic process] which results in increased abundance of Glutathione, in Heart (PMID 12242689)
- [Streptozocin co-treated with Fructose] affects glutathione metabolic process, in Plasma (PMID 34656705)
- [Streptozocin co-treated with Fructose] affects glutathione metabolic process, in Hypothalamus (PMID 34656705)
- [Streptozocin co-treated with Fructose] affects glutathione metabolic process, in Pituitary Gland (PMID 34656705)
- [Streptozocin co-treated with Fructose] affects glutathione metabolic process, in Ovary (PMID 34656705)
- [[Streptozocin co-treated with Fructose] affects glutathione metabolic process] which results in decreased abundance of Glutathione, in Plasma (PMID 34656705)
- [[Streptozocin co-treated with Fructose] affects glutathione metabolic process] which results in decreased abundance of Glutathione, in Hypothalamus (PMID 34656705)
- [[Streptozocin co-treated with Fructose] affects glutathione metabolic process] which results in decreased abundance of Glutathione, in Pituitary Gland (PMID 34656705)
- [[Streptozocin co-treated with Fructose] affects glutathione metabolic process] which results in decreased abundance of Glutathione, in Ovary (PMID 34656705)
- [Streptozocin co-treated with Fructose] results in increased glutathione metabolic process, in Kidney (PMID 30551545)
- [[Streptozocin co-treated with Fructose] results in increased glutathione metabolic process] which results in decreased abundance of Glutathione, in Kidney (PMID 30551545)
- [Streptozocin co-treated with Sodium Glutamate] affects glutathione metabolic process, in Pancreas (PMID 38084638)
- [[Streptozocin co-treated with Sodium Glutamate] affects glutathione metabolic process] which results in decreased abundance of Glutathione, in Pancreas (PMID 38084638)
- Streptozocin results in increased glutathione metabolic process, in Kidney (PMID 30582900)
- Streptozocin results in increased glutathione metabolic process, in Liver (PMID 30582900)
- Streptozocin results in increased glutathione metabolic process, in Neocortex (PMID 24752916)
- Streptozocin results in increased glutathione metabolic process, in Cerebellum (PMID 24752916)
- Streptozocin results in increased glutathione metabolic process, in Corpus Striatum (PMID 24752916)
- Streptozocin results in increased glutathione metabolic process, in Hippocampus (PMID 24752916)
- Streptozocin results in increased glutathione metabolic process, in Sciatic Nerve (PMID 24752916)
- Streptozocin results in increased glutathione metabolic process, in Prostate (PMID 28904557)
- Streptozocin results in increased glutathione metabolic process, in Pancreas (PMID 34455488)
- [Streptozocin results in increased glutathione metabolic process] which results in decreased abundance of Glutathione, in Kidney (PMID 30582900)
- [Streptozocin results in increased glutathione metabolic process] which results in decreased abundance of Glutathione, in Liver (PMID 30582900)
- [Streptozocin results in increased glutathione metabolic process] which results in decreased abundance of Glutathione, in Neocortex (PMID 24752916)
- [Streptozocin results in increased glutathione metabolic process] which results in decreased abundance of Glutathione, in Cerebellum (PMID 24752916)
- [Streptozocin results in increased glutathione metabolic process] which results in decreased abundance of Glutathione, in Corpus Striatum (PMID 24752916)
- [Streptozocin results in increased glutathione metabolic process] which results in decreased abundance of Glutathione, in Hippocampus (PMID 24752916)
- [Streptozocin results in increased glutathione metabolic process] which results in decreased abundance of Glutathione, in Sciatic Nerve (PMID 24752916)
- [Streptozocin results in increased glutathione metabolic process] which results in decreased abundance of Glutathione, in Pancreas (PMID 34455488)
- [Streptozocin results in increased glutathione metabolic process] which results in decreased reduction of Glutathione, in Prostate (PMID 28904557)
- vanillin inhibits the reaction [[Fructose co-treated with Streptozocin] results in increased glutathione metabolic process], in Testis (PMID 33823243)
- vanillin inhibits the reaction [[[Fructose co-treated with Streptozocin] results in increased glutathione metabolic process] which results in decreased abundance of Glutathione], in Testis (PMID 33823243)
- asiatic acid inhibits the reaction [Streptozocin results in decreased glutathione peroxidase activity], in Erythrocytes (PMID 26286522)
- Berberine affects the reaction [[Streptozocin co-treated with Dietary Carbohydrates co-treated with Dietary Fats] affects glutathione peroxidase activity], in Liver (PMID 20828602)
- Berberine affects the reaction [[Streptozocin co-treated with Dietary Carbohydrates co-treated with Dietary Fats] affects glutathione peroxidase activity], in Serum (PMID 20828602)
- bisacurone inhibits the reaction [[Dietary Sugars co-treated with Dietary Fats co-treated with Streptozocin] results in decreased glutathione peroxidase activity], in Kidney (PMID 36510688)
- caryophyllene inhibits the reaction [Streptozocin results in decreased glutathione peroxidase activity], in Pancreas (PMID 26748309)
- [Dietary Fats co-treated with Streptozocin] results in decreased glutathione peroxidase activity, in Kidney (PMID 24877639)
- [Dietary Fats co-treated with Streptozocin] results in decreased glutathione peroxidase activity, in Erythrocytes (PMID 36169646)
- [Dietary Sugars co-treated with Dietary Fats co-treated with Streptozocin] results in decreased glutathione peroxidase activity, in Kidney (PMID 36510688)
- Diosgenin inhibits the reaction [[Streptozocin co-treated with Dietary Fats] results in decreased glutathione peroxidase activity], in Heart (PMID 24001619)
- Diosgenin inhibits the reaction [[Streptozocin co-treated with Dietary Fats] results in decreased glutathione peroxidase activity], in Liver (PMID 24001619)
- diphenyldiselenide inhibits the reaction [Streptozocin results in decreased glutathione peroxidase activity], in Kidney (PMID 33639173)
- Ellagic Acid inhibits the reaction [[Dietary Fats co-treated with Streptozocin] results in decreased glutathione peroxidase activity], in Kidney (PMID 24877639)
- Ficusin inhibits the reaction [[Streptozocin co-treated with Dietary Fats] results in decreased glutathione peroxidase activity], in Liver (PMID 27350165)
- Gallic Acid inhibits the reaction [[Streptozocin co-treated with Dietary Fats] results in decreased glutathione peroxidase activity], in Kidney (PMID 26341651)
- Glyburide inhibits the reaction [[Dietary Sugars co-treated with Dietary Fats co-treated with Streptozocin] results in decreased glutathione peroxidase activity], in Kidney (PMID 36510688)
- Glyburide inhibits the reaction [Streptozocin results in decreased glutathione peroxidase activity], in Pancreas (PMID 26748309)
- Glyburide inhibits the reaction [Streptozocin results in decreased glutathione peroxidase activity], in Erythrocytes (PMID 26286522)
- Losartan inhibits the reaction [Streptozocin results in decreased glutathione peroxidase activity], in Lens, Crystalline (PMID 30958922)
- Melatonin inhibits the reaction [Streptozocin results in decreased glutathione peroxidase activity], in Brain (PMID 31833155)
- Melatonin metabolite inhibits the reaction [Streptozocin results in decreased glutathione peroxidase activity], in Brain (PMID 31833155)
- Metformin inhibits the reaction [[Streptozocin co-treated with Dietary Fats] results in decreased glutathione peroxidase activity], in Heart (PMID 24001619)
- Metformin inhibits the reaction [[Streptozocin co-treated with Dietary Fats] results in decreased glutathione peroxidase activity], in Liver (PMID 24001619)
- Metformin inhibits the reaction [Streptozocin results in decreased glutathione peroxidase activity], in Lens, Crystalline (PMID 30958922)
- Metformin inhibits the reaction [Streptozocin results in decreased glutathione peroxidase activity], in Kidney (PMID 33639173)
- Metformin inhibits the reaction [Streptozocin results in decreased glutathione peroxidase activity], in Brain (PMID 35414346)
- morin analog inhibits the reaction [[Streptozocin co-treated with Dietary Fats] results in decreased glutathione peroxidase activity], in Serum (PMID 24854284)
- morin inhibits the reaction [Streptozocin results in decreased glutathione peroxidase activity], in Brain (PMID 35414346)
- myrtenol inhibits the reaction [Streptozocin results in decreased glutathione peroxidase activity], in Liver (PMID 34477272)
- N-acetyl-N-formyl-5-methoxykynurenamine inhibits the reaction [Streptozocin results in decreased glutathione peroxidase activity], in Brain (PMID 31833155)
- nerolidol inhibits the reaction [[Dietary Fats co-treated with Streptozocin] results in decreased glutathione peroxidase activity], in Erythrocytes (PMID 36169646)
- palbinone inhibits the reaction [Streptozocin results in decreased glutathione peroxidase activity], in Retina (PMID 32202043)
- Pioglitazone inhibits the reaction [[Streptozocin co-treated with Dietary Fats] results in decreased glutathione peroxidase activity], in Liver (PMID 24001619, 27350165)
- Pioglitazone inhibits the reaction [[Streptozocin co-treated with Dietary Fats] results in decreased glutathione peroxidase activity], in Heart (PMID 24001619)
- Quercetin inhibits the reaction [Streptozocin results in increased glutathione peroxidase activity], in Brain (PMID 11424224)
- Quercetin inhibits the reaction [Streptozocin results in increased glutathione peroxidase activity], in Liver (PMID 11424224)
- Quercetin promotes the reaction [Streptozocin results in increased glutathione peroxidase activity], in Kidney (PMID 11424224)
- Quercetin promotes the reaction [Streptozocin results in increased glutathione peroxidase activity], in Heart (PMID 11424224)
- [Resveratrol co-treated with Streptozocin] results in increased glutathione peroxidase activity, in Liver (PMID 24740756)
- Resveratrol inhibits the reaction [Streptozocin results in decreased glutathione peroxidase activity], in Testis (PMID 26499206)
- rhapontin inhibits the reaction [Streptozocin results in decreased glutathione peroxidase activity], in Retina (PMID 32662907)
- Rosiglitazone affects the reaction [[Streptozocin co-treated with Dietary Carbohydrates co-treated with Dietary Fats] affects glutathione peroxidase activity], in Serum (PMID 20828602)
- Rosiglitazone affects the reaction [[Streptozocin co-treated with Dietary Carbohydrates co-treated with Dietary Fats] affects glutathione peroxidase activity], in Liver (PMID 20828602)
- Sodium Selenite inhibits the reaction [Streptozocin results in decreased glutathione peroxidase activity], in Liver (PMID 22476978)
- [Streptozocin co-treated with Dietary Carbohydrates co-treated with Dietary Fats] affects glutathione peroxidase activity, in Serum (PMID 20828602)
- [Streptozocin co-treated with Dietary Carbohydrates co-treated with Dietary Fats] affects glutathione peroxidase activity, in Liver (PMID 20828602)
- [Streptozocin co-treated with Dietary Fats] results in decreased glutathione peroxidase activity, in Heart (PMID 24001619)
- [Streptozocin co-treated with Dietary Fats] results in decreased glutathione peroxidase activity, in Liver (PMID 24001619, 27350165)
- [Streptozocin co-treated with Dietary Fats] results in decreased glutathione peroxidase activity, in Serum (PMID 24854284)
- [Streptozocin co-treated with Dietary Fats] results in decreased glutathione peroxidase activity, in Kidney (PMID 26341651)
- Streptozocin results in decreased glutathione peroxidase activity, in Liver (PMID 22476978, 30817903, 32864810)
- Streptozocin results in decreased glutathione peroxidase activity, in Hippocampus, Mitochondria (PMID 22940631)
- Streptozocin results in decreased glutathione peroxidase activity, in Pancreas (PMID 26748309, 30817903)
- Streptozocin results in decreased glutathione peroxidase activity, in Testis (PMID 26499206)
- Streptozocin results in decreased glutathione peroxidase activity, in Kidney (PMID 30817903, 33639173)
- Streptozocin results in decreased glutathione peroxidase activity, in Lens, Crystalline (PMID 30958922)
- Streptozocin results in decreased glutathione peroxidase activity, in Intestine, Small (PMID 31009641)
- Streptozocin results in decreased glutathione peroxidase activity, in Brain (PMID 31833155, 35414346, 37354076)
- Streptozocin results in decreased glutathione peroxidase activity, in Retina (PMID 32202043, 32662907)
- Streptozocin results in decreased glutathione peroxidase activity, in Cerebellum (PMID 37354076)
- Streptozocin results in decreased glutathione peroxidase activity, in Erythrocytes (PMID 26286522)
- Streptozocin results in increased glutathione peroxidase activity, in Liver (PMID 11424224)
- Streptozocin results in increased glutathione peroxidase activity, in Kidney (PMID 11424224, 34039237)
- Streptozocin results in increased glutathione peroxidase activity, in Brain (PMID 11424224)
- Streptozocin results in increased glutathione peroxidase activity, in Heart (PMID 11424224, 32812462)
- Zinc Compounds inhibits the reaction [[Streptozocin co-treated with Dietary Fats] results in decreased glutathione peroxidase activity], in Serum (PMID 24854284)
- Zinc inhibits the reaction [Streptozocin results in decreased glutathione peroxidase activity], in Intestine, Small (PMID 31009641)
- [Zinc Sulfate results in increased abundance of Zinc] inhibits the reaction [Streptozocin results in decreased glutathione peroxidase activity], in Liver (PMID 32864810)
- 7-hydroxycoumarin inhibits the reaction [Streptozocin results in decreased glutathione transferase activity], in Myocardium (PMID 36650709)
- caryophyllene inhibits the reaction [Streptozocin results in decreased glutathione transferase activity], in Pancreas (PMID 26748309)
- Glyburide inhibits the reaction [Streptozocin results in decreased glutathione transferase activity], in Pancreas (PMID 26748309)
- Metformin inhibits the reaction [Streptozocin results in decreased glutathione transferase activity], in Kidney (PMID 38602238)
- myrtenol inhibits the reaction [Streptozocin results in decreased glutathione transferase activity], in Liver (PMID 34477272)
- [Streptozocin co-treated with Resveratrol] results in increased glutathione transferase activity, in Liver (PMID 25905778)
- [Streptozocin co-treated with sodium arsenate] results in decreased glutathione transferase activity, in Liver (PMID 30144451)
- Streptozocin results in decreased glutathione transferase activity, in Pancreas (PMID 26748309)
- Streptozocin results in decreased glutathione transferase activity, in Liver (PMID 32864810, 34477272)
- Streptozocin results in decreased glutathione transferase activity, in Myocardium (PMID 36650709)
- Streptozocin results in decreased glutathione transferase activity, in Brain (PMID 37354076)
- Streptozocin results in decreased glutathione transferase activity, in Cerebellum (PMID 37354076)
- Streptozocin results in decreased glutathione transferase activity, in Kidney (PMID 38602238)
- Streptozocin results in increased glutathione transferase activity, in Heart (PMID 32812462)
- Thioctic Acid inhibits the reaction [Streptozocin results in decreased glutathione transferase activity], in Kidney (PMID 38602238)
- [Zinc Sulfate results in increased abundance of Zinc] inhibits the reaction [Streptozocin results in decreased glutathione transferase activity], in Liver (PMID 32864810)
- [Dietary Fats co-treated with Streptozocin co-treated with Plant Extracts] affects glycogen biosynthetic process, in Liver (PMID 21439094)
- [Dietary Fats co-treated with Streptozocin co-treated with Plant Extracts] affects glycogen biosynthetic process, in Muscle, Skeletal (PMID 21439094)
- [Dietary Fats co-treated with Streptozocin co-treated with Quercetin] affects glycogen biosynthetic process, in Liver (PMID 21439094)
- Ficusin inhibits the reaction [[Streptozocin co-treated with Dietary Fats] results in decreased glycogen biosynthetic process], in Liver (PMID 27350165)
- Glyburide inhibits the reaction [Streptozocin results in decreased glycogen biosynthetic process], in Liver (PMID 29223569)
- Lithium Carbonate inhibits the reaction [Streptozocin results in decreased glycogen biosynthetic process], in Liver (PMID 10700396)
- mangiferin inhibits the reaction [Streptozocin results in decreased glycogen biosynthetic process], in Liver (PMID 29223569)
- naringenin inhibits the reaction [Streptozocin results in decreased glycogen biosynthetic process], in Liver (PMID 29223569)
- Pioglitazone inhibits the reaction [[Streptozocin co-treated with Dietary Fats] results in decreased glycogen biosynthetic process], in Liver (PMID 27350165)
- Plant Extracts inhibits the reaction [Streptozocin results in decreased glycogen biosynthetic process], in Liver (PMID 26616445, 27038876)
- Polysaccharides inhibits the reaction [Streptozocin results in decreased glycogen biosynthetic process], in Liver (PMID 26616445)
- sodium tungstate(VI) inhibits the reaction [Streptozocin results in decreased glycogen biosynthetic process], in Liver (PMID 11357483)
- [Streptozocin co-treated with Dietary Fats] results in decreased glycogen biosynthetic process, in Liver (PMID 27350165)
- Streptozocin results in decreased glycogen biosynthetic process, in Liver (PMID 10700396, 11357483, 22116744)
- chebulagic acid inhibits the reaction [[[Streptozocin co-treated with Dietary Fats] affects glycogen metabolic process] which results in decreased abundance of Glycogen], in Liver (PMID 34470562)
- chebulagic acid inhibits the reaction [[[Streptozocin co-treated with Dietary Fats] affects glycogen metabolic process] which results in decreased abundance of Glycogen], in Muscles (PMID 34470562)
- [Dietary Fats co-treated with Streptozocin] affects glycogen metabolic process, in Liver (PMID 36169646)
- [[Dietary Fats co-treated with Streptozocin] affects glycogen metabolic process] which results in decreased abundance of Glycogen, in Liver (PMID 36169646)
- eupafolin inhibits the reaction [[[Streptozocin co-treated with Niacinamide] affects glycogen metabolic process] which results in decreased abundance of Glycogen], in Liver (PMID 37566541)
- [Fructose co-treated with Streptozocin] results in increased glycogen metabolic process, in Testis (PMID 33823243)
- [[Fructose co-treated with Streptozocin] results in increased glycogen metabolic process] which results in decreased abundance of Glycogen, in Testis (PMID 33823243)
- Metformin inhibits the reaction [[Fructose co-treated with Streptozocin] results in increased glycogen metabolic process], in Testis (PMID 33823243)
- Metformin inhibits the reaction [[[Fructose co-treated with Streptozocin] results in increased glycogen metabolic process] which results in decreased abundance of Glycogen], in Testis (PMID 33823243)
- Metformin inhibits the reaction [[[Streptozocin co-treated with Coconut Oil co-treated with Cholesterol] affects glycogen metabolic process] which results in decreased abundance of Glycogen], in Liver (PMID 31877369)
- nerolidol inhibits the reaction [[[Dietary Fats co-treated with Streptozocin] affects glycogen metabolic process] which results in decreased abundance of Glycogen], in Liver (PMID 36169646)
- Plant Extracts inhibits the reaction [[[Streptozocin co-treated with Coconut Oil co-treated with Cholesterol] affects glycogen metabolic process] which results in decreased abundance of Glycogen], in Liver (PMID 31877369)
- Quercetin inhibits the reaction [[[Streptozocin co-treated with Niacinamide] affects glycogen metabolic process] which results in decreased abundance of Glycogen], in Liver (PMID 37566541)
- sodium arsenate promotes the reaction [[Streptozocin affects glycogen metabolic process] which results in increased abundance of Glycogen], in Kidney Cortex, Kidney Tubules, Distal (PMID 30847815)
- Streptozocin affects glycogen metabolic process, in Kidney Cortex, Kidney Tubules, Distal (PMID 30847815)
- Streptozocin affects glycogen metabolic process, in Liver (PMID 33817209, 36627075)
- Streptozocin affects glycogen metabolic process, in Myocardium (PMID 33817209)
- Streptozocin affects glycogen metabolic process, in Muscles (PMID 33817209)
- [Streptozocin affects glycogen metabolic process] which results in decreased abundance of Glycogen, in Liver (PMID 33817209, 36627075)
- [Streptozocin affects glycogen metabolic process] which results in decreased abundance of Glycogen, in Myocardium (PMID 33817209)
- [Streptozocin affects glycogen metabolic process] which results in decreased abundance of Glycogen, in Muscles (PMID 33817209)
- [Streptozocin affects glycogen metabolic process] which results in increased abundance of Glycogen, in Kidney Cortex, Kidney Tubules, Distal (PMID 30847815)
- [Streptozocin co-treated with Coconut Oil co-treated with Cholesterol] affects glycogen metabolic process, in Liver (PMID 31877369)
- [[Streptozocin co-treated with Coconut Oil co-treated with Cholesterol] affects glycogen metabolic process] which results in decreased abundance of Glycogen, in Liver (PMID 31877369)
- [Streptozocin co-treated with Dietary Fats] affects glycogen metabolic process, in Liver (PMID 34470562)
- [Streptozocin co-treated with Dietary Fats] affects glycogen metabolic process, in Muscles (PMID 34470562)
- [[Streptozocin co-treated with Dietary Fats] affects glycogen metabolic process] which results in decreased abundance of Glycogen, in Liver (PMID 34470562)
- [[Streptozocin co-treated with Dietary Fats] affects glycogen metabolic process] which results in decreased abundance of Glycogen, in Muscles (PMID 34470562)
- [Streptozocin co-treated with Niacinamide] affects glycogen metabolic process, in Liver (PMID 37566541)
- [[Streptozocin co-treated with Niacinamide] affects glycogen metabolic process] which results in decreased abundance of Glycogen, in Liver (PMID 37566541)
- Streptozocin results in increased glycogen metabolic process, in Liver (PMID 35993117)
- [Streptozocin results in increased glycogen metabolic process] which results in decreased abundance of Glycogen, in Liver (PMID 35993117)
- Tribulus extract inhibits the reaction [[Streptozocin affects glycogen metabolic process] which results in decreased abundance of Glycogen], in Liver (PMID 36627075)
- vanillin inhibits the reaction [[Fructose co-treated with Streptozocin] results in increased glycogen metabolic process], in Testis (PMID 33823243)
- vanillin inhibits the reaction [[[Fructose co-treated with Streptozocin] results in increased glycogen metabolic process] which results in decreased abundance of Glycogen], in Testis (PMID 33823243)
- 4-hydroxyphenylethanol inhibits the reaction [Streptozocin results in increased glycogen phosphorylase activity], in Liver (PMID 25641191)
- chebulagic acid inhibits the reaction [[Streptozocin co-treated with Dietary Fats] results in increased glycogen phosphorylase activity], in Liver (PMID 34470562)
- [[Fructose co-treated with Streptozocin] results in increased positive regulation of transferase activity] which results in increased glycogen phosphorylase activity, in Testis (PMID 33823243)
- Glyburide inhibits the reaction [Streptozocin results in increased glycogen phosphorylase activity], in Liver (PMID 25641191)
- Lithium Carbonate promotes the reaction [Streptozocin results in decreased glycogen phosphorylase activity], in Liver (PMID 10700396)
- Metformin inhibits the reaction [[[Fructose co-treated with Streptozocin] results in increased positive regulation of transferase activity] which results in increased glycogen phosphorylase activity], in Testis (PMID 33823243)
- Plant Extracts inhibits the reaction [Streptozocin results in decreased glycogen phosphorylase activity], in Liver (PMID 27038876)
- sodium tungstate(VI) inhibits the reaction [Streptozocin results in decreased glycogen phosphorylase activity], in Liver (PMID 11357483)
- [Streptozocin co-treated with Dietary Fats] results in increased glycogen phosphorylase activity, in Liver (PMID 34470562)
- Streptozocin results in decreased glycogen phosphorylase activity, in Liver (PMID 10700396, 11357483)
- Streptozocin results in increased glycogen phosphorylase activity, in Liver (PMID 25641191, 27038876)
- vanillin inhibits the reaction [[[Fructose co-treated with Streptozocin] results in increased positive regulation of transferase activity] which results in increased glycogen phosphorylase activity], in Testis (PMID 33823243)
- 4-hydroxyphenylethanol inhibits the reaction [Streptozocin results in decreased glycogen (starch) synthase activity], in Liver (PMID 25641191)
- Glyburide inhibits the reaction [Streptozocin results in decreased glycogen (starch) synthase activity], in Liver (PMID 25641191)
- Lithium Carbonate inhibits the reaction [Streptozocin results in decreased glycogen (starch) synthase activity], in Liver (PMID 10700396)
- Plant Extracts inhibits the reaction [Streptozocin results in increased glycogen (starch) synthase activity], in Tissues (PMID 26616445)
- Polysaccharides inhibits the reaction [Streptozocin results in increased glycogen (starch) synthase activity], in Tissues (PMID 26616445)
- sodium tungstate(VI) inhibits the reaction [Streptozocin results in decreased glycogen (starch) synthase activity], in Liver (PMID 11357483)
- Streptozocin results in decreased glycogen (starch) synthase activity, in Liver (PMID 10700396, 11357483, 25641191)
- Streptozocin results in increased glycogen (starch) synthase activity, in Tissues (PMID 26616445)
- Streptozocin affects glycoprotein metabolic process, in Brain (PMID 37354076)
- Streptozocin affects glycoprotein metabolic process, in Cerebellum (PMID 37354076)
- Streptozocin results in increased glycosylation, in Islets of Langerhans (PMID 10623569)
- Ethanol inhibits the reaction [Streptozocin affects heart process], in Heart Ventricles (PMID 23500772)
- Streptozocin affects heart process, in Heart Ventricles (PMID 23500772)
- Diosgenin inhibits the reaction [Streptozocin affects hemoglobin metabolic process], in Plasma (PMID 35305976)
- Streptozocin affects hemoglobin metabolic process, in Erythrocytes (PMID 23500772)
- Streptozocin affects hemoglobin metabolic process, in Plasma (PMID 35305976)
- 4-hydroxyphenylethanol inhibits the reaction [Streptozocin results in decreased hexokinase activity], in Liver (PMID 25641191)
- 4-hydroxyphenylethanol inhibits the reaction [Streptozocin results in decreased hexokinase activity], in Kidney (PMID 25641191)
- chebulagic acid inhibits the reaction [[Streptozocin co-treated with Dietary Fats] results in decreased hexokinase activity], in Liver (PMID 34470562)
- Glyburide inhibits the reaction [Streptozocin results in decreased hexokinase activity], in Liver (PMID 25641191)
- Glyburide inhibits the reaction [Streptozocin results in decreased hexokinase activity], in Kidney (PMID 25641191)
